The Transmembrane Protein-26 (TMEM26) Family (TC 9.B.422)

Transporter Classification Database family. Class 9: Incompletely Characterized Transport Systems; subclass 9.B: Putative transport proteins.

The Transmembrane Protein-26 (TMEM26) Family Members of this family play roles in beige adipocyte formation in overweight animals (Rachid et al. 2018), and may target obesity by influencing fat oxidation and thermogenesis (Liu et al. 2019). Its gene expression is influenced by emodin (Cheng et al. 2021). Members of this family include regions that show some sequence similarity with members of TC families 1.A.82 and 9.B.440.